Curated chemical-gene interactions, Comparative Toxicogenomics Database
Organism: Felis catus

The compound results in increased activity of protein:
- CASP3 (PMID 20435043)

Effects on cell and tissue processes:
- the compound results in increased apoptotic process, in Myocytes, Cardiac, Cells, Cultured (PMID 20435043)

Compound: Ouabain (MeSH D010042)
